EC 3.4.21.1: chymotrypsin (BRENDA) (part 8 of 11)
Reaction: Preferential cleavage: Tyr-/-, Trp-/-, Phe-/-, Leu-/-

kcat/KM:
- 0.021 mM-1 s-1 for 4-nitrophenyl acetate (25 mM sodium 1,4-bis(2-ethylhexyl)sulfosuccinate, ratio [H2O]/[sodium 1,4-bis(2-ethylhexyl)sulfosuccinate] = 20, pH 7.8, 27°C); Bos taurus [Verma 2013]
- 0.033 mM-1 s-1 for 4-nitrophenyl acetate (25 mM sodium 1,4-bis(2-ethylhexyl)sulfosuccinate, ratio [H2O]/[sodium 1,4-bis(2-ethylhexyl)sulfosuccinate] = 10, pH 7.8, 27°C); Bos taurus [Verma 2013]
- 0.0332 mM-1 s-1 for N-glutaryl-L-phenylalanine-4-nitroanilide (pH 7.75, 25°C); Bos taurus [De Matteis 2016]
- 0.048 mM-1 s-1 for 4-nitrophenyl acetate (5 mM sodium 1,4-bis(2-ethylhexyl)sulfosuccinate, ratio [H2O]/[sodium 1,4-bis(2-ethylhexyl)sulfosuccinate] = 20, pH 7.8, 27°C); Bos taurus [Verma 2013]
- 0.056 mM-1 s-1 for 4-nitrophenyl acetate (25 mM sodium 1,4-bis(2-ethylhexyl)sulfosuccinate, ratio [H2O]/[sodium 1,4-bis(2-ethylhexyl)sulfosuccinate] = 5, pH 7.8, 27°C); Bos taurus [Verma 2013]
- 0.088 mM-1 s-1 for 4-nitrophenyl acetate (5 mM sodium 1,4-bis(2-ethylhexyl)sulfosuccinate, ratio [H2O]/[sodium 1,4-bis(2-ethylhexyl)sulfosuccinate] = 5, pH 7.8, 27°C); Bos taurus [Verma 2013]
- 0.14 mM-1 s-1 for N-benzoyl-L-tyrosyl-ethyl ester (pH 8.0, 37°C); Bos taurus [Asgharzadeh 2019]
- 0.141 mM-1 s-1 for 4-nitrophenyl benzoate (pH 7.8, 27°C); Bos taurus [Verma 2011]
- 0.143 mM-1 s-1 for 4-nitrophenyl benzoate (presence of 0.5 mM cetyltrimethylammonium bromide, pH 7.8, 27°C); Bos taurus [Verma 2011]
- 0.144 mM-1 s-1 for 4-nitrophenyl acetate (5 mM sodium 1,4-bis(2-ethylhexyl)sulfosuccinate, ratio [H2O]/[sodium 1,4-bis(2-ethylhexyl)sulfosuccinate] = 10, pH 7.8, 27°C); Bos taurus [Verma 2013]
- 0.23 mM-1 s-1 for N-benzoyl-L-tyrosine 4-nitroanilide (presence of 15% dimethyl sulfoxide, pH 8.7, 25°C); Bos taurus [Moyano 2013]
- 0.247 mM-1 s-1 for 4-nitrophenyl benzoate (presence of 0.5 mM cetyltriphenylphosphonium bromide, pH 7.8, 27°C); Bos taurus [Verma 2011]
- 0.254 mM-1 s-1 for N-benzoyl-L-tyrosine 4-nitroanilide (water-dimethyl sulfoxide mixture encapsulated in 1,4-bis-2-ethylhexylsulfosuccinate/n-heptane reverse micelles, 7% dimethyl sulfoxide-water, pH 8.7, 25°C); Bos taurus [Moyano 2013]
- 0.305 mM-1 s-1 for N-benzoyl-L-tyrosine 4-nitroanilide (water-dimethyl sulfoxide mixture encapsulated in 1,4-bis-2-ethylhexylsulfosuccinate/n-heptane reverse micelles, 20% dimethyl sulfoxide-water, pH 8.7, 25°C); Bos taurus [Moyano 2013]
- 0.345 mM-1 s-1 for 4-nitrophenyl benzoate (presence of 0.5 mM cetyltributylphosphonium bromide, pH 7.8, 27°C); Bos taurus [Verma 2011]
- 0.365 mM-1 s-1 for 4-nitrophenyl benzoate (presence of 2.0 mM cetyltrimethylammonium bromide, pH 7.8, 27°C); Bos taurus [Verma 2011]
- 0.48 mM-1 s-1 for N-benzoyl-L-tyrosine-4-nitroanilide (presence of alpha,omega-alkanedyl-bis(hydroxyethylmethylcetyl) dibromide with a polymethylene spacer n-(CH2)6, pH 7.6, 25°C); Bos taurus [Valiullina 2014]
- 0.583 mM-1 s-1 for 4-nitrophenyl benzoate (presence of 2.0 mM cetyltriphenylphosphonium bromide, pH 7.8, 27°C); Bos taurus [Verma 2011]
- 0.668 mM-1 s-1 for 4-nitrophenyl benzoate (presence of 2.0 mM cetyltributylphosphonium bromide, pH 7.8, 27°C); Bos taurus [Verma 2011]
- 10 mM-1 s-1 for N-benzoyl-L-tyrosine-4-nitroanilide (presence of alpha,omega-alkanedyl-bis(hydroxyethylmethylcetyl) dibromide with a polymethylene spacer n-(CH2)10, pH 7.6, 25°C); Bos taurus [Valiullina 2014]
- 1100 mM-1 s-1 for succinyl-Leu-Leu-Val-Tyr-7-amido-4-methylcoumarin (at pH 7.5 and 37°C); Bos taurus [Yang 2009]
- 16 mM-1 s-1 for N-succinyl-Ala-Ala-Pro-Leu-4-nitroanilide (pH 8.5, temperature not specified in the publication); Musca domestica [Tamaki 2012]
- 179 mM-1 s-1 for succinyl-L-Ala-L-Ala-L-Pro-L-Phe-4-nitroanilide (pH 8.0, 25°C); Penaeus californiensis [Navarrete-del-Toro 2015]
- 1900 mM-1 s-1 for succinyl-Leu-Leu-Val-Tyr-7-amido-4-methylcoumarin (chymotrypsin A, at pH 7.5 and 37°C); Carassius auratus [Yang 2009]
- 2.14 mM-1 s-1 for N-benzoyl-L-tyrosine-4-nitroanilide (pH 7.6, 25°C); Bos taurus [Valiullina 2014]
- 2.74 mM-1 s-1 for N-succinyl-L-phenylalanine-4-nitroanilide (presence of 2 mM cetyltrimethylammonium bromide, pH 7.7, temperature not specified in the publication); Bos taurus [Cunha 2014]
- 2000 mM-1 s-1 for N-succinyl-Leu-Leu-Val-Tyr-7-amido-4-methylcoumarin (pH 8.5, temperature not specified in the publication); Musca domestica [Tamaki 2012]
- 21 mM-1 s-1 for succinyl-L-Ala-Ala-Pro-L-phenylalanine-p-nitroanilide (at 30°C); Bos taurus [Castillo-Yanez 2009]
- 220 mM-1 s-1 for N-benzoyl-L-tyrosine 4-nitroanilide (presence of 7% dimethyl sulfoxide, pH 8.7, 25°C); Bos taurus [Moyano 2013]
- 2670 mM-1 s-1 for Suc-Ala-Ala-Pro-Phe-4-nitroanilide (pH 9.0, 25°C); Pterygoplichthys disjunctivus [Villalba-Villalba 2013]
- 3.14 mM-1 s-1 for N-succinyl-L-phenylalanine-4-nitroanilide (presence of 2 mM cetyltrimethylammonium bromide, 0.1 M 1-butyl-1-methylpyrrolidinium, pH 7.7, temperature not specified in the publication); Bos taurus [Cunha 2014]
- 3.18 mM-1 s-1 for N-succinyl-L-phenylalanine-4-nitroanilide (presence of 2 mM cetyltrimethylammonium bromide, 0.1 M 1-hexyl-3-methylimidazolium chloride, pH 7.7, temperature not specified in the publication); Bos taurus [Cunha 2014]
- 3.48 mM-1 s-1 for N-succinyl-L-phenylalanine-4-nitroanilide (presence of 2 mM cetyltrimethylammonium bromide, 0.1 M 1-butyl-3-methylimidazoliumchloride, pH 7.7, temperature not specified in the publication); Bos taurus [Cunha 2014]
- 3.8 mM-1 s-1 for succinyl-L-Ala-Ala-Pro-L-Phe-4-nitroanilide (pH 8.0, 25°C); Panulirus interruptus [Bibo-Verdugo 2015]
- 34 mM-1 s-1 for N-succinyl-Ala-Ala-Pro-Phe-4-nitroanilide (pH 8.5, temperature not specified in the publication); Musca domestica [Tamaki 2012]
- 3500 mM-1 s-1 for N-succinyl-Ala-Ala-Pro-Phe-7-amido-4-methylcoumarin (pH 8.5, temperature not specified in the publication); Musca domestica [Tamaki 2012]
- 4.44 mM-1 s-1 for N-succinyl-L-phenylalanine-4-nitroanilide (presence of 2 mM cetyltrimethylammonium bromide, 0.1 M 1-butyl-4-methylpyridinium chloride, pH 7.7, temperature not specified in the publication); Bos taurus [Cunha 2014]
- 5.35 mM-1 s-1 for N-succinyl-L-phenylalanine-4-nitroanilide (presence of 2 mM cetyltrimethylammonium bromide, 0.5 M 1-butyl-1-methylpyrrolidinium, pH 7.7, temperature not specified in the publication); Bos taurus [Cunha 2014]
- 5.87 mM-1 s-1 for N-succinyl-L-phenylalanine-4-nitroanilide (presence of 2 mM cetyltrimethylammonium bromide, 0.5 M 1-hexyl-3-methylimidazolium chloride, pH 7.7, temperature not specified in the publication); Bos taurus [Cunha 2014]
- 6.42 mM-1 s-1 for N-succinyl-L-phenylalanine-4-nitroanilide (presence of 2 mM cetyltrimethylammonium bromide, 0.5 M 1-butyl-3-methylimidazoliumchloride, pH 7.7, temperature not specified in the publication); Bos taurus [Cunha 2014]
- 6.47 mM-1 s-1 for N-succinyl-L-phenylalanine-4-nitroanilide (presence of 2 mM cetyltrimethylammonium bromide, 0.5 M 1-butyl-4-methylpyridinium chloride, pH 7.7, temperature not specified in the publication); Bos taurus [Cunha 2014]
- 6800 mM-1 s-1 for succinyl-Leu-Leu-Val-Tyr-7-amido-4-methylcoumarin (chymotrypsin B, at pH 7.5 and 37°C); Carassius auratus [Yang 2009]
- 70 mM-1 s-1 for succinyl-L-Ala-L-Ala-L-Pro-L-Leu-4-nitroanilide (pH 8.5, 25°C); Sepia officinalis [Balti 2012]
- 820 mM-1 s-1 for succinyl-L-Ala-L-Ala-L-Pro-L-Phe-4-nitroanilide (pH 8.5, 25°C); Sepia officinalis [Balti 2012]

Specific activity:
- Kh1: 0.25 units with milk-acetate mixture substrate before purification and 1.3 units with milk-acetate mixture substrate after 5.2fold purification at 35°C, Kh2: 0.25 units with milk-acetate mixture substrate before purification and 1.8 units with milk-acetate mixture substrate after 7.2fold purification at 35°C, Kh3: 0.25 units with milk-acetate mixture substrate before purification and 4.1 units with milk-acetate mixture substrate after 16.4fold purification at 35°C (1 unit is defined as the amount of enzyme that clots 5 ml of milk-acetate mixture during 1 min); Silurus glanis [Ulitina 2005]
- no hydrolysis of N-benzoyl-L-tyrosine p-nitroanilide; Daphnia magna [von Elert 2004]
- the activity towards the most reactive (S)-enantiomer in octane increased 440-fold, increasing the molar ratio of PEG-to-enzyme from 1.1 to 7.1 results in a more than 2fold decrease in enzyme activity; Homo sapiens [Castillo 2006]
- 0.0034 µmol/min/mg (casein proteolysis); Bos taurus [Fernandez 2002]
- 0.3221 µmol/min/mg (N-succinyl-L-alanyl-L-alanyl-L-prolinyl-L-phenylalanine p-nitroanilide); Daphnia magna [von Elert 2004]
- 0.62 µmol/min/mg (crude extract); Carassius auratus [Yang 2009]
- 1.4 µmol/min/mg (substrate benzyloxycarbonyl-L-Ala-L-Ala-L-Leu-4-nitroanilide, pH 8.5, 25°C); Sepia officinalis [Balti 2012]
- 1.59 µmol/min/mg (substrate: succinyl-Ala-Ala-Pro-Phe-4-nitroanilide, pH 7.5, 25°C); Dosidicus gigas [Marquez-Rios 2016]
- 109 µmol/min/mg (chymotrypsin II, on the ester substrate, at 25°C, in 50 mM Tris-HCl buffer and 10 mM CaCl2); Sardinops caeruleus [Castillo-Yanez 2009]
- 128 µmol/min/mg (activated extract); Struthio camelus [Zelazko 2008]
- 15 µmol/min/mg (substrate succinyl-L-Ala-L-Ala-L-Pro-L-Leu-4-nitroanilide, pH 8.5, 25°C); Sepia officinalis [Balti 2012]
- 154 µmol/min/mg (enzyme form A); Gadus morhua [Asgeirsson 1991]
- 1573 µmol/min/mg (affinity chromatography on CMTI (isolation of Chtr1)); Struthio camelus [Zelazko 2008]
- 168 µmol/min/mg (chymotrypsin I, on the ester substrate, at 25°C, pH 8.0, in 50 mM Tris-HCl buffer and 10 mM CaCl2); Sardinops caeruleus [Castillo-Yanez 2009]
- 178 µmol/min/mg (enzyme form B); Gadus morhua [Asgeirsson 1991]
- 1800 µmol/min/mg (affinity chromatography on CMTI in the presence of 5 M NaCl, peak A); Struthio camelus [Zelazko 2008]
- 36 µmol/min/mg (at 25°C, pH 8.0, in 50 mM Tris-HCl buffer and 10 mM CaCl2, on the amide substrate); Bos taurus [Castillo-Yanez 2009]
- 39 µmol/min/mg (chymotrypsin II, on the amide substrate, at 25°C, pH 8.0, in 50 mM Tris-HCl buffer and 10 mM CaCl2); Sardinops caeruleus [Castillo-Yanez 2009]
- 4.1 µmol/min/mg (after ammonium sulfate fractionation, 6.6fold purified enzyme); Carassius auratus [Yang 2009]
- 4.5 µmol/min/mg (substrate: succinyl-L-Ala-Ala-Pro-L-Phe-4-nitroanilide, pH 8.0, 25°C); Panulirus interruptus [Bibo-Verdugo 2015]
- 43 µmol/min/mg (after 7.1fold purification, at 30°C); Sardinops sagax [Castillo-Yanez 2006]
- 44.6 µmol/min/mg (hydrolysis of N-alpha-acetyl-L-tyrosine ethyl ester); Bos taurus [Fernandez 2002]
- 500 µmol/min/mg (affinity chromatography on CMTI in the presence of 5 M NaCl, peak B); Struthio camelus [Zelazko 2008]
- 58 µmol/min/mg (chymotrypsin I, on the amide substrate, at 25°C, pH 8.0, in 50 mM Tris-HCl buffer and 10 mM CaCl2); Sardinops caeruleus [Castillo-Yanez 2009]
- 581.6 µmol/min/mg (chymotrypsin B, after gel filtration, 938.1fold purified enzyme); Carassius auratus [Yang 2009]
- 6 µmol/min/mg (crude extract, at 30°C); Sardinops sagax [Castillo-Yanez 2006]
- 65.4 µmol/min/mg (pH 9.0, 25°C); Pterygoplichthys disjunctivus [Villalba-Villalba 2013]
- 69 µmol/min/mg (substrate succinyl-L-Ala-L-Ala-L-Pro-L-Phe-4-nitroanilide, pH 8.5, 25°C); Sepia officinalis [Balti 2012]
- 78.4 µmol/min/mg (hydrolysisi of N-benzoyl-L-tyrosine ethyl ester); Camelus dromedarius [Al-Ajlan 2000]
- 84 µmol/min/mg (at 25°C, pH 8.0, in 50 mM Tris-HCl buffer and 10 mM CaCl2, on the ester substrate); Bos taurus [Castillo-Yanez 2009]
- 981.8 µmol/min/mg (chymotrypsin A, after gel filtration, 1583fold purified enzyme); Carassius auratus [Yang 2009]

Function:
- physiological function (anti-chymotrypsin B weakly cross reacts with chymotrypsin A); Carassius auratus [Yang 2009]
- physiological function (intracellular delivery of chymotrypsin significantly potentiates apoptosis, and chymotrypsin is involved in mitochondrial fission during apoptosis. Chymotrypsin cleaves calcineurin into a 47-kDa fragment and a 13-kDa fragment, the cleavage activates the phosphatase activity of calcineurin in a Ca2+/CaM-independent manner. Cleaved calcineurin induces the translocation of cytosolic Drp1 to the mitochondria and triggers significant mitochondrial fission); Homo sapiens [Chen 2014]

Localisation:
- 20S proteasome; Homo sapiens [Nakamura 2009]
- cytosol (upon LeuLeuOMe treatment, which induces lysosomal membrane permeabilization, lysosomal chymotrypsin is relocated to the cytosol); Homo sapiens [Chen 2014]
- lysosome; Rattus norvegicus [Miao 2008]
- lysosome (chymotrypsin colocalizes with the lysosomal marker protein LAMP1); Homo sapiens [Chen 2014]
- soluble; Musca domestica [Tamaki 2012]

Source tissue:
- commercial preparation; Bos taurus [Lopes 2009a, Adriano 2008, Rodriguez-Martinez 2008, Rodriguez-Martinez 2009, Demaneche 2009, Telang 2009, Ju 2009, Yang 2008, Cummings 2014, Verma 2015, Cunha 2014, Paulus 2014, Valiullina 2014, Verma 2011, Moyano 2013, Perveen 2014, Rather 2012]
- digestive gland; Penaeus californiensis [Navarrete-del-Toro 2015]
- erythrocyte; Homo sapiens [Nakamura 2009]
- gastric juice; Panulirus interruptus [Bibo-Verdugo 2015]
- gut; Daphnia magna [von Elert 2004]
- HeLa cell; Homo sapiens [Nakamura 2009]
- hepatic cecum; Branchiostoma japonicum [Li 2022]
- hepatoma cell; Rattus norvegicus [Miao 2008]
- hepatopancreas; Carassius auratus, Sepia officinalis, Dosidicus gigas [Yang 2009, Balti 2012, Marquez-Rios 2016]
- hindgut; Branchiostoma japonicum [Li 2022]
- larva; Diabrotica virgifera [Walters 2008]
- larva (first-instar larvae); Lucilia cuprina [Casu 1994]
- liver; Rattus norvegicus [Miao 2008]
- MCF-7 cell; Homo sapiens [Lam 2010]
- midgut; Manduca sexta, Tenebrio molitor, Diatraea saccharalis, Periplaneta americana, Spodoptera frugiperda, Branchiostoma japonicum [Peterson 1995, Lopes 2009a, Li 2022]
- midgut (posterior midgut); Musca domestica [Tamaki 2012]
- NCI-H460 cell (lung cancer cell); Homo sapiens [Linington 2008]
- pancreas; Gallus gallus, Mammalia, Bos taurus, Mus musculus, Camelus bactrianus, Sus scrofa, Camelus dromedarius, Silurus glanis, Struthio camelus [Guyonnet 1999, Blow 1976, Rick 1974, Ryan 1965a, Ryan 1965b, von Deimling 1991, Al-Ajlan 1997, Carrea 1983, Simon 2004, Wesolowska 2001, Poerio 2003, Fernandez 2002, Kolodziej 2002, Al-Ajlan 2000, Fischer 2002, Ulitina 2005, Celej 2004, Tardioli 2005, Abuin 2005, Thompson 2006, Esteves 2007, Spink 2007a, Moulin 2007, Rezaei-Ghaleh 2008, Rezaei-Ghaleh 2007]
- pancreas; further papers [Spink 2007b, Tubio 2007, Abuin 2007, Hong 2007, Okamura 2007, Adriano 2008, Pham 2008, Rodriguez-Martinez 2009, Solanki 2008, Zelazko 2008, Ju 2009, Venkatesu 2009, Banerjee 2008b, Yang 2008, Bruni 2009, Dutta 2009, Bayindir 2010, Cummings 2014, Verma 2015, Cunha 2014, Verma 2013, Paulus 2014, Valiullina 2014, Verma 2011, Moyano 2013]
- pancreas; further papers [Perveen 2014, Rather 2012, Spelzini 2011, Plyushchenko 2018, Marasini 2017, Schuabb 2016, Yoshimoto 2016, Vorobev 2016, Wang 2019, Farhadian 2017, Patra 2017, Mazur-Marzec 2018, Komissarov 2017, Bahamondes 2017, De Matteis 2016]
- pancreatic juice; Homo sapiens [Nemoda 2006]
- SH-SY5Y cell; Homo sapiens [Chen 2014]
- spermatozoon; Canis lupus familiaris [Deppe 2010]
- visceral muscle; Sardinops sagax [Castillo-Yanez 2006]
- viscus; Pterygoplichthys disjunctivus [Villalba-Villalba 2013]

References:
[Guyonnet 1999] Guyonnet, V.; Tluscik, F.; Long, P.L.; Polanowski, A.; Travis, J. Purification and partial characterization of the pancreatic proteolytic enzymes trypsin, chymotrypsin and elastase from the chicken (1999), J. Chromatogr., 852, 217-225.
[Blow 1976] Blow, D.M. Structure and mechanism of chymotrypsin (1976), Acc. Chem. Res., 9, 145-152.
[Rick 1974] Rick, W. Chymotrypsin (1974), Methods Enzym. Anal. , 3rd Ed. (Bergmeyer, H. U. , ed. ), 1, 1045-1051.
[Ryan 1965a] Ryan, C.A Chicken chymotrypsin and turkey trypsin. Part I: Purification (1965), Arch. Biochem. Biophys., 110, 169-174.
[Ryan 1965b] Ryan, C.A.; Clary, J.J.; Tomimatsu, Y. Chicken chymotrypsin and turkey trypsin. Part II: Physical and enzymatic properties (1965), Arch. Biochem. Biophys., 110, 175-183.
[Asgeirsson 1991] Asgeirsson, B.; Bjarnason, J.B. Structural and kinetic properties of chymotrypsin from atlantic cod (Gadus morhua). Comparison with bovine chymotrypsin (1991), Comp. Biochem. Physiol. B, 99B, 327-335.
[von Deimling 1991] von Deimling, O.H.; Gr๖ning, J.; Gaa, A. Genetic and biochemical characterization of a new chymotrypsin isozyme of the house mouse, CTRA-1 (1991), Biochem. Genet., 29, 545-557.
[Casu 1994] Casu, R.E.; Pearson, R.D.; Jarmey, J.M.; Cadogan, L.C.; Riding, G.A.; Tellam, R.L. Excretory/secretory chymotrypsin from Lucilia cuprina: purification, enzymatic specificity and amino acid sequence deduced from mRNA (1994), Insect Mol. Biol., 3, 201-211.
[Al-Ajlan 1997] Al-Ajlan, A.; Bailey, G.S. Purification and partial characterization of camel anionic chymotrypsin (1997), Arch. Biochem. Biophys., 348, 363-368.
[Carrea 1983] Carrea, G.; Pasta, P.; Antonini, E. Purification of chymotrypsin by subunit exchange chromatography on the denatured protein (1983), Biotechnol. Bioeng., 25, 1331-1339.
[Peterson 1995] Peterson, A.M.; Fernando, G.J.P.; Wells, M.A. Purification, characterization and cDNA sequence of an alkaline chymotrypsin from the midgut of Manduca sexta (1995), Insect Biochem. Mol. Biol., 25, 765-774.
[Simon 2004] Simon, L.M.; Kotorman, M.; Szabo, A.; Garab, G.; Laczko, I. Effects of polyethylene glycol on stability of alpha-chymotrypsin in aqueous ethanol solvent (2004), Biochem. Biophys. Res. Commun., 317, 610-613.
[Wesolowska 2001] Wesolowska, O.; Krokoszynska, I.; Krowarsch, D.; Otlewski, J. Enhancement of chymotrypsin-inhibitor/substrate interactions by 3 M NaCl (2001), Biochim. Biophys. Acta, 1545, 78-85.
[Poerio 2003] Poerio, E.; Di Gennaro, S.; Di Maro, A.; Farisei, F.; Ferranti, P.; Parente, A. Primary structure and reactive site of a novel wheat proteinase inhibitor of subtilisin and chymotrypsin (2003), Biol. Chem., 384, 295-304.
[Fernandez 2002] Fernandez, M.; Villalonga Mde, L.; Fragoso, A.; Cao, R.; Villalonga, R. Stabilization of alpha-chymotrypsin by modification with beta-cyclodextrin derivatives (2002), Biotechnol. Appl. Biochem., 36, 235-239.
[Kolodziej 2002] Kolodziej, S.J.; Wagenknecht, T.; Strickland, D.K.; Stoops, J.K. The three-dimensional structure of the human alpha 2-macroglobulin dimer reveals its structural organization in the tetrameric native and chymotrypsin alpha 2-macroglobulin complexes (2002), J. Biol. Chem., 277, 28031-28037.
[Al-Ajlan 2000] Al-Ajlan, A.; Bailey, G.S. Purification and characterization of cationic chymotrypsin from the pancreas of the Arabian camel (Camelus dromedarius) (2000), Mol. Cell. Biochem., 203, 73-78.
[Fischer 2002] Fischer, N.O.; McIntosh, C.M.; Simard, J.M.; Rotello, V.M. Inhibition of chymotrypsin through surface binding using nanoparticle-based receptors (2002), Proc. Natl. Acad. Sci. USA, 99, 5018-5023.
[Ulitina 2005] Ulitina, N.N.; Khablyuk, V.V.; Proskuryakov, M.T. Purification and properties of serine proteinases from European catfish Silurus glanis L. pancreas (2005), Appl. Biochem. Microbiol., 41, 139-144.
[Celej 2004] Celej, M.S.; Dandrea, M.G.; Campana, P.T.; Fidelio, G.D.; Bianconi, M.L. Superactivity and conformational changes on alpha-chymotrypsin upon interfacial binding to cationic micelles (2004), Biochem. J., 378, 1059-1066.
[Castillo 2006] Castillo, B.; Mendez, J.; Al-Azzam, W.; Barletta, G.; Griebenow, K. On the relationship between the activity and structure of PEG-alpha-chymotrypsin conjugates in organic solvents (2006), Biotechnol. Bioeng., 94, 565-574.
[von Elert 2004] von Elert, E.; Agrawal, M.K.; Gebauer, C.; Jaensch, H.; Bauer, U.; Zitt, A. Protease activity in gut of Daphnia magna: evidence for trypsin and chymotrypsin enzymes (2004), Comp. Biochem. Physiol. B Biochem. Mol. Biol., 137, 287-296.
[Tardioli 2005] Tardioli, P.W.; Sousa, R.J.; Giordano, R.C.; Giordano, R.L. Kinetic model of the hydrolysis of polypeptides catalyzed by alcalase immobilized on 10% glyoxyl-agarose (2005), Enzyme Microb. Technol., 36, 555-564.
[Nemoda 2006] Nemoda, Z.; Sahin-Toth, M. Chymotrypsin C (caldecrin) stimulates autoactivation of human cationic trypsinogen (2006), J. Biol. Chem., 281, 11879-11886.
[Abuin 2005] Abuin, E.; Lissi, E.; Duarte, R. Kinetics of N-glutaryl-L-phenylalanine p-nitroanilide hydrolysis catalyzed by alpha-chymotrypsin in aqueous solutions of dodecyltrimethylammonium bromide (2005), J. Colloid Interface Sci., 283, 539-543.
[Thompson 2006] Thompson, S.; Fawcett, M.C.; Pulman, L.B.; Self, C.H. A simple procedure for the photoregulation of chymotrypsin activity (2006), Photochem. Photobiol. Sci., 5, 326-330.
[Esteves 2007] Esteves, G.F.; Teles, R.C.; Cavalcante, N.S.; Neves, D.; Ventura, M.M.; Barbosa, J.A.; de Freitas, S.M. Crystallization, data collection and processing of the chymotrypsin-BTCI-trypsin ternary complex (2007), Acta Crystallogr. Sect. F, 63, 1087-1090.
[Walters 2008] Walters, F.S.; Stacy, C.M.; Lee, M.K.; Palekar, N.; Chen, J.S. An engineered chymotrypsin/cathepsin G site in domain I renders Bacillus thuringiensis Cry3A active against Western corn rootworm larvae (2008), Appl. Environ. Microbiol., 74, 367-374.
[Spink 2007a] Spink, E.; Hewage, C.; Malthouse, J.P. Determination of the structure of tetrahedral transition state analogues bound at the active site of chymotrypsin using 18O and 2H isotope shifts in the 13C NMR spectra of glyoxal inhibitors (2007), Biochemistry, 46, 12868-12874.
[Moulin 2007] Moulin, A.; Bell, J.H.; Pratt, R.F.; Ringe, D. Inhibition of chymotrypsin by a complex of ortho-vanadate and benzohydroxamic acid: structure of the inert complex and its mechanistic interpretation (2007), Biochemistry, 46, 5982-5990.
[Rezaei-Ghaleh 2008] Rezaei-Ghaleh, N.; Ramshini, H.; Ebrahim-Habibi, A.; Moosavi-Movahedi, A.A.; Nemat-Gorgani, M. Thermal aggregation of alpha-chymotrypsin: role of hydrophobic and electrostatic interactions (2008), Biophys. Chem., 132, 23-32.
[Castillo-Yanez 2006] Castillo-Yanez, F.J.; Pacheco-Aguilar, R.; Garcia-Carreno, F.L.; de los Angeles Navarrete-Del Toro, M.; Lopez, M.F. Purification and biochemical characterization of chymotrypsin from the viscera of Monterey sardine (Sardinops sagax caeruleus) (2006), Food Chem., 99, 252-259.
[Rezaei-Ghaleh 2007] Rezaei-Ghaleh, N.; Ebrahim-Habibi, A.; Moosavi-Movahedi, A.A.; Nemat-Gorgani, M. Effect of polyamines on the structure, thermal stability and 2,2,2-trifluoroethanol-induced aggregation of alpha-chymotrypsin (2007), Int. J. Biol. Macromol., 41, 597-604.
[Spink 2007b] Spink, E.; Cosgrove, S.; Rogers, L.; Hewage, C.; Malthouse, J.P. 13C and 1H NMR studies of ionizations and hydrogen bonding in chymotrypsin-glyoxal inhibitor complexes (2007), J. Biol. Chem., 282, 7852-7861.
[Miao 2008] Miao, Q.; Sun, Y.; Wei, T.; Zhao, X.; Zhao, K.; Yan, L.; Zhang, X.; Shu, H.; Yang, F. Chymotrypsin B cached in rat liver lysosomes and involved in apoptotic regulation through a mitochondrial pathway (2008), J. Biol. Chem., 283, 8218-8228.
[Tubio 2007] Tubio, G.; Nerli, B.; Pico, G. Partitioning features of bovine trypsin and alpha-chymotrypsin in polyethyleneglycol-sodium citrate aqueous two-phase systems (2007), J. Chromatogr. B, 852, 244-249.
[Abuin 2007] Abuin, E.; Lissi, E.; Calderon, C. Kinetics of N-glutaryl-L-phenylalanine p-nitroanilide hydrolysis catalyzed by alpha-chymotrypsin in aqueous solutions of alkyltrimethylammonium bromides (2007), J. Colloid Interface Sci., 308, 573-576.
[Hong 2007] Hong, J.; Xu, D.; Gong, P.; Sun, H.; Dong, L.; Yao, S. Covalent binding of alpha-chymotrypsin on the magnetic nanogels covered by amino groups (2007), J. Mol. Catal. B, 45, 84-90.
[Okamura 2007] Okamura, M.; Yokoyama, N.; Takabatake, N.; Okubo, K.; Ikehara, Y.; Igarashi, I. Modification of host erythrocyte membranes by trypsin and chymotrypsin treatments and effects on the in vitro growth of bovine and equine Babesia parasites (2007), J. Parasitol., 93, 208-211.
[Lopes 2009a] Lopes, A.R.; Sato, P.M.; Terra, W.R. Insect chymotrypsins: chloromethyl ketone inactivation and substrate specificity relative to possible coevolutional adaptation of insects and plants (2009), Arch. Insect Biochem. Physiol., 70, 188-203.
[Adriano 2008] Adriano, W.S.; Mendonca, D.B.; Rodrigues, D.S.; Mammarella, E.J.; Giordano, R.L. Improving the properties of chitosan as support for the covalent multipoint immobilization of chymotrypsin (2008), Biomacromolecules, 9, 2170-2179.
[Rodriguez-Martinez 2008] Rodriguez-Martinez, J.A.; Sola, R.J.; Castillo, B.; Cintron-Colon, H.R.; Rivera-Rivera, I.; Barletta, G.; Griebenow, K. Stabilization of alpha-chymotrypsin upon PEGylation correlates with reduced structural dynamics (2008), Biotechnol. Bioeng., 101, 1142-1149.
[Pham 2008] Pham, V.T.; Ewing, E.; Kaplan, H.; Choma, C.; Hefford, M.A. Glycation improves the thermostability of trypsin and chymotrypsin (2008), Biotechnol. Bioeng., 101, 452-459.
[Rodriguez-Martinez 2009] Rodriguez-Martinez, J.A.; Rivera-Rivera, I.; Sola, R.J.; Griebenow, K. Enzymatic activity and thermal stability of PEG-alpha-chymotrypsin conjugates (2009), Biotechnol. Lett., 31, 883-887.
[Solanki 2008] Solanki, K.; Gupta, M.N. Optimising biocatalyst design for obtaining high transesterification activity by alpha-chymotrypsin in non-aqueous media (2008), Chem. Cent. J., 2, 2.
[Demaneche 2009] Demaneche, S.; Chapel, J.P.; Monrozier, L.J.; Quiquampoix, H. Dissimilar pH-dependent adsorption features of bovine serum albumin and alpha-chymotrypsin on mica probed by AFM (2009), Colloids Surf. B Biointerfaces, 70, 226-231.
[Zelazko 2008] Zelazko, M.; Chrzanowska, J.; Polanowski, A. Pancreatic proteolytic enzymes of ostrich purified on immobilized protein inhibitors. Characterization of a new form of chymotrypsin (Chtr1) (2008), Comp. Biochem. Physiol. B, 151, 102-109.
[Telang 2009] Telang, M.A.; Giri, A.P.; Pyati, P.S.; Gupta, V.S.; Tegeder, M.; Franceschi, V.R. Winged bean chymotrypsin inhibitors retard growth of Helicoverpa armigera (2009), Gene, 431, 80-85.
[Ju 2009] Ju, H.Y.; Too, J.R.; Chang, C.; Shieh, C.J. Optimal alpha-chymotrypsin-catalyzed synthesis of N-Ac-Phe-Gly-NH(2) (2009), J. Agric. Food Chem., 57, 403-408.
[Linington 2008] Linington, R.G.; Edwards, D.J.; Shuman, C.F.; McPhail, K.L.; Matainaho, T.; Gerwick, W.H. Symplocamide A, a potent cytotoxin and chymotrypsin inhibitor from the marine Cyanobacterium Symploca sp (2008), J. Nat. Prod., 71, 22-27.
[Venkatesu 2009] Venkatesu, P.; Lee, M.J.; Lin, H.M. Osmolyte Counteracts Urea-Induced Denaturation of alpha-Chymotrypsin (2009), J. Phys. Chem. B, 113, 5327-5338.
[Banerjee 2008b] Banerjee, D.; Pal, S.K. Conformational dynamics at the active site of alpha-chymotrypsin and enzymatic activity (2008), Langmuir, 24, 8163-8168.
[Deppe 2010] Deppe, M.; Risopatron, J.; Sanchez, R. Trypsin and chymotrypsin are involved in the progesterone-induced acrosome reaction in canine spermatozoa (2010), Reprod. Domest. Anim., 45, 453-457.
[Yang 2008] Yang, Q.; Sun, L.; Zhang, D.; Qian, J.; Sun, Y.; Ma, L.; Sun, J.; Hu, X.; Tan, W.; Wang, W.; Zhu, C. Partial characterization of deltamethrin metabolism catalyzed by chymotrypsin (2008), Toxicol. In Vitro, 22, 1528-1533.
[Bruni 2009] Bruni, N.; Di Maro, A.; Costantini, S.; Chambery, A.; Facchiano, A.M.; Ficca, A.G.; Parente, A.; Poerio, E. Redesigning the reactive site loop of the wheat subtilisin/chymotrypsin inhibitor (WSCI) by site-directed mutagenesis. A protein-protein interaction study by affinity chromatography and molecular modeling (2009), Biochimie, 91, 1112-1122.
[Nakamura 2009] Nakamura, H.; Watanabe, M.; Ban, H.S.; Nabeyama, W.; Asai, A. Synthesis and biological evaluation of boron peptide analogues of Belactosin C as proteasome inhibitors (2009), Bioorg. Med. Chem. Lett., 19, 3220-3224.
[Dutta 2009] Dutta, S.; Basak, A.; Dasgupta, S. Design and synthesis of enediyne-peptide conjugates and their inhibiting activity against chymotrypsin (2009), Bioorg. Med. Chem., 17, 3900-3908.
[Castillo-Yanez 2009] Castillo-Yanez, F.; Pacheco-Aguilar, R.; Lugo-Sanchez, M.; Garcia-Sanchez, G.; Quintero-Reyes, I. Biochemical characterization of an isoform of chymotrypsin from the viscera of Monterey sardine (Sardinops sagax caerulea), and comparison with bovine chymotrypsin (2009), Food Chem., 112, 634-639.
[Yang 2009] Yang, F.; Su, W.; Lu, B.; Wu, T.; Sun, L.; Hara, K.; Cao, M. Purification and characterization of chymotrypsins from the hepatopancreas of crucian carp (Carassius auratus) (2009), Food Chem., 116, 860-866.
[Bayindir 2010] Bayindir, Z.S.; Yuksel, N. Characterization of niosomes prepared with various nonionic surfactants for paclitaxel oral delivery (2010), J. Pharm. Sci., 99, 2049-2060.
[Lam 2010] Lam, S.K.; Ng, T.B. A dimeric high-molecular-weight chymotrypsin inhibitor with antitumor and HIV-1 reverse transcriptase inhibitory activities from seeds of Acacia confusa (2010), Phytomedicine, 17, 621-625.
[Cummings 2014] Cummings, C.; Murata, H.; Koepsel, R.; Russell, A.J. Dramatically increased pH and temperature stability of chymotrypsin using dual block polymer-based protein engineering (2014), Biomacromolecules, 15, 763-771.
[Verma 2015] Verma, S.; Ghosh, K.; Verma, R.; Xiang, W.; Li, N.; Zhao, X. Surface, conformational and catalytic activity approach of alpha-chymotrypsin and trypsin in micellar media (2015), Colloids Surf. A Physicochem. Eng. Asp., 470, 188-193.
[Cunha 2014] Cunha, E.; Passos, M.L.; Pinto, P.C.; Saraiva, M.L. Improved activity of alpha-chymotrypsin in mixed micelles of cetyltrimethylammonium bromide (CTAB) and ionic liquids: a kinetic study resorting to sequential injection analysis (2014), Colloids Surf. B Biointerfaces, 118, 172-178.
[Villalba-Villalba 2013] Villalba-Villalba, A.G.; Ramirez-Suarez, J.C.; Pacheco-Aguilar, R.; Valenzuela-Soto, E.M.; Lugo-Sanchez, M.E.; Figueroa-Soto, C.G. Purification and characterization of chymotrypsin from viscera of vermiculated sailfin catfish, Pterygoplichthys disjunctivus, Weber, 1991 (2013), Fish Physiol. Biochem., 39, 121-130.
[Balti 2012] Balti, R.; Bougherra, F.; Bougatef, A.; Hayet, B.; Nedjar-Arroume, N.; Dhulster, P.; Guillochon, D.; Nasri, M. Chymotrypsin from the hepatopancreas of cuttlefish (Sepia officinalis) with high activity in the hydrolysis of long chain peptide substrates: Purification and biochemical characterisation (2012), Food Chem., 130, 475-484.
[Navarrete-del-Toro 2015] Navarrete-del-Toro, M.A.; Garcia-Carreno, F.L.; Hernandez-Cortes, P.; Molnar, T.; Graf, L. Biochemical characterisation of chymotrypsin from the midgut gland of yellowleg shrimp, Penaeus californiensis (2015), Food Chem., 173, 147-155.
[Tamaki 2012] Tamaki, F.K.; Padilha, M.H.; Pimentel, A.C.; Ribeiro, A.F.; Terra, W.R. Properties and secretory mechanism of Musca domestica digestive chymotrypsin and its relation with Drosophila melanogaster homologs (2012), Insect Biochem. Mol. Biol., 42, 482-490.
[Verma 2013] Verma, S.; Ghosh, K. Activity, stability and kinetic parameters for alpha-chymotrypsin catalysed reactions in AOT/isooctane reverse micelles with nonionic and zwitterionic mixed surfactants (2013), J. Chem. Sci., 125, 875-882.
[Paulus 2014] Paulus, A.; Morhardt, C.; Lehle, N.; Franzreb, M. Recovery of chymotrypsin using magnetic particles and aqueous micellar two-phase systems: Influence of non-ionic surfactants on enzyme activity (2014), J. Mol. Catal. B, 110, 165-170.
[Valiullina 2014] Valiullina, Y.; Ermakova, E.; Faizullin, D.; Mirgorodskaya, A.; Zuev, Y. Structure and properties of complexes of α-chymotrypsin with hydroxyl-containing gemini dicationic surfactants with a spacer moiety of varying length (2014), J. Struct. Chem., 55, 1556-1564.
[Verma 2011] Verma, S.; Ghosh, K. Effect of cationic surfactants on the enzymatic activity of alpha-chymotrypsin (2011), Kinet. Catal., 52, 6-10.
[Moyano 2013] Moyano, F.; Setien, E.; Silber, J.J.; Correa, N.M. Enzymatic hydrolysis of N-benzoyl-L-tyrosine p-nitroanilide by ?-chymotrypsin in DMSO-water/AOT/n-heptane reverse micelles. A unique interfacial effect on the enzymatic activity (2013), Langmuir, 29, 8245-8254.
[Perveen 2014] Perveen, S.; Mustafa, S.; Latif, M.; Iqbal, L.; Usmani, T.; Khan, K.; Voelter, W. Unsymmetrical 1,3-disubstituted urea derivatives as alpha-chymotrypsin inhibitors (2014), Med. Chem. Res., 23, 3585-3592.
[Rather 2012] Rather, G.M.; Mukherjee, J.; Halling, P.J.; Gupta, M.N. Activation of alpha chymotrypsin by three phase partitioning is accompanied by aggregation (2012), PLoS ONE, 7, e49241.
[Spelzini 2011] Spelzini, D.; Farruggia, B.; Pico, G. Purification of chymotrypsin from pancreas homogenate by adsorption onto non-soluble alginate beads (2011), Process Biochem., 46, 801-805.
[Chen 2014] Chen, Q.; Zhang, J.; Zhao, K.; Li, W.; Miao, Q.; Sun, Y.; Zhao, X.; Wei, T.; Yang, F. Lysosomal chymotrypsin induces mitochondrial fission in apoptotic cells by proteolytic activation of calcineurin (2014), Protein Cell, 5, 643-647.
[Plyushchenko 2018] Plyushchenko, A.; Borovikova, L.; Pisarev, O. Proteolytic activity of chymotrypsin immobilized on selenium nanoparticles (2018), Appl. Biochem. Microbiol., 54, 375-378 .
[Marasini 2017] Marasini, B.P.; Rahim, F.; Perveen, S.; Karim, A.; Mohammed Khan, K.; Atta-Ur-Rahman, K.; Choudhary, M.I. Synthesis, structure-activity relationships studies of benzoxazinone derivatives as alpha-chymotrypsin inhibitors (2017), Bioorg. Chem., 70, 210-221 .
[Schuabb 2016] Schuabb, V.; Winter, R.; Czeslik, C. Improved activity of alpha-chymotrypsin on silica particles - A high-pressure stopped-flow study (2016), Biophys. Chem., 218, 1-6 .
[Yoshimoto 2016] Yoshimoto, M.; Yamada, J.; Baba, M.; Walde, P. Enhanced heat stability of alpha-chymotrypsin through single-enzyme confinement in Attoliter liposomes (2016), ChemBioChem, 17, 1221-1224 .
[Marquez-Rios 2016] Marquez-Rios, E.; Cota-Arriola, O.; Villalba-Villalba, A.G.; Ezquerra-Brauer, J.M.; Ocano-Higuera, V.M.; Lopez-Corona, B.E.; Torres-Arreola, W. Chymotrypsin isolation from jumbo squid (Dosidicus gigas) hepatopancreas Partial characterization and effect on muscle collagen (2016), Food Sci. Biotechnol., 25, 1011-1016 .
[Vorobev 2016] Vorobev, M.; Kochetkov, K. Determination of kinetic parameters for casein hydrolysis by chymotrypsin using two ranges of substrate concentration (2016), Int. Dairy J., 61, 76-84 .
[Asgharzadeh 2019] Asgharzadeh, S.; Shareghi, B.; Farhadian, S. Experimental and theoretical investigations on the interaction of L-methionine molecules with alpha-chymotrypsin in the aqueous solution using various methods (2019), Int. J. Biol. Macromol., 131, 548-556 .
[Wang 2019] Wang, J.; Zheng, X.; Wang, W.; Guo, H.; Liu, R.; Zong, W. A study on the interaction between cadmium and alpha-chymotrypsin and the underlying mechanisms (2019), J. Biochem. Mol. Toxicol., 33, e22248 .
[Farhadian 2017] Farhadian, S.; Shareghi, B.; Saboury, A.A. Exploring the thermal stability and activity of alpha-chymotrypsin in the presence of spermine (2017), J. Biomol. Struct. Dyn., 35, 435-448 .
[Patra 2017] Patra, A.; Samanta, N.; Das, D.K.; Mitra, R.K. Enhanced catalytic activity of alpha-chymotrypsin in cationic surfactant solutions the component specificity revisited (2017), J. Phys. Chem. B, 121, 1457-1465 .
[Bibo-Verdugo 2015] Bibo-Verdugo, B.; Rojo-Arreola, L.; Navarrete-del-Toro, M.A.; Garcia-Carreno, F. A chymotrypsin from the digestive tract of California Spiny Lobster, Panulirus interruptus purification and biochemical characterization (2015), Mar. Biotechnol., 17, 416-427 .
[Mazur-Marzec 2018] Mazur-Marzec, H.; Fidor, A.; Ceglowska, M.; Wieczerzak, E.; Kropidlowska, M.; Goua, M.; Macaskill, J.; Edwards, C. Cyanopeptolins with trypsin and chymotrypsin inhibitory activity from the cyanobacterium Nostoc edaphicum CCNP1411 (2018), Mar. Drugs, 16, E220 .
[Komissarov 2017] Komissarov, I.; Kuchierskaya, A.; Sirotkin, V. Residual activity of alpha-chymotrypsin in water-1,2-propanediol mixtures (2017), Organic Solvents: Properties Applications and Health Effects, 1, 73-91 .
[Bahamondes 2017] Bahamondes, C.; Alvaro, G.; Wilson, L.; Illanes, A. Effect of enzyme load and catalyst particle size on the diffusional restrictions in reactions of synthesis and hydrolysis catalyzed by alpha-chymotrypsin immobilized into glyoxal-agarose (2017), Process Biochem., 53, 172-179 .
[De Matteis 2016] De Matteis, L.; Di Renzo, F.; Germani, R.; Goracci, L.; Spreti, N.; Tiecco, M. alpha-Chymotrypsin superactivity in quaternary ammonium salt solution Kinetic and computational studies (2016), RSC Adv., 6, 46202-46211 .
[Li 2022] Li, H.; Gao, Z.; Zhang, S. Localization of trypsin, chymotrypsin and elastase in the digestive tract of amphioxus Branchiostoma japonicum with implications to the origin of vertebrate pancreas (2022), Tissue Cell, 79, 101943.